Liu2019 - Clostridium ljungdahlii metabolism model (BioModels MODEL2204200003): Reactions with no subsystem (part 3 of 4)
Organism: Clostridium ljungdahlii
620 reactions and 515 genes.

306. Imidazole-glycerol-3-phosphate synthase (IG3PS), EC 2.4.2.-, 4.1.3.-, 4.3.2.
   L-Glutamine + 5-[(5-phospho-1-deoxyribulos-1-ylamino)methylideneamino]-1-(5-phosphoribosyl)imidazole-4-carboxamide -> 5-Amino-1-(5-Phospho-D-ribosyl)imidazole-4-carboxamide + D-erythro-1-(Imidazol-4-yl)glycerol 3-phosphate + L-Glutamate + H+  (cytosol)
   Genes: CLJU_c11700 and CLJU_c11730

307. imidazoleglycerol-phosphate dehydratase (IGPDH), EC 4.2.1.19
   D-erythro-1-(Imidazol-4-yl)glycerol 3-phosphate -> H2O + 3-(Imidazol-4-yl)-2-oxopropyl phosphate  (cytosol)
   Genes: CLJU_c11690

308. glutamine phosphoribosyldiphosphate amidotransferase (GLUPRT), EC 2.4.2.14
   L-Glutamine + H2O + 5-Phospho-alpha-D-ribose 1-diphosphate -> L-Glutamate + Diphosphate + 5-Phospho-beta-D-ribosylamine  (cytosol)
   Genes: CLJU_c08560

309. phosphoribosylglycinamide synthetase (PRAGS)
   ATP + Glycine + 5-Phospho-beta-D-ribosylamine -> ADP + N1-(5-Phospho-D-ribosyl)glycinamide + H+ + Phosphate  (cytosol)
   Genes: CLJU_c08600

310. guanine phosphoribosyltransferase (GUAPRT), EC 2.4.2.22, 2.4.2.7, 2.4.2.8
   Guanine + 5-Phospho-alpha-D-ribose 1-diphosphate -> GMP + Diphosphate  (cytosol)
   Genes: CLJU_c41540 or CLJU_c33920

311. hypoxanthine phosphoribosyltransferase (Hypoxanthine) (HXPRT), EC 2.4.2.8
   Hypoxanthine + 5-Phospho-alpha-D-ribose 1-diphosphate -> IMP + Diphosphate  (cytosol)
   Genes: CLJU_c33920 or CLJU_c41540

312. adenylosuccinate synthase (ADSS), EC 6.3.4.4
   L-Aspartate + GTP + IMP -> N6-(1,2-Dicarboxyethyl)-AMP + GDP + 2 H+ + Phosphate  (cytosol)
   Genes: CLJU_c42350

313. adenylosuccinate lyase (ADSL1)
   N6-(1,2-Dicarboxyethyl)-AMP -> AMP + Fumarate  (cytosol)
   Genes: CLJU_c13370

314. fumarase (FUM), EC 4.2.1.2
   Fumarate + H2O <-> L-Malate  (cytosol)
   Genes: CLJU_c40600 and CLJU_c40590

315. malic enzyme (NAD) (ME1), EC 1.1.1.38, 1.1.1.39
   L-Malate + NAD+ -> CO2 + NADH + Pyruvate  (cytosol)
   Genes: CLJU_c30500 or CLJU_c25360

316. malic enzyme (NADP) (ME2), EC 1.1.1.40
   L-Malate + NADP+ -> CO2 + NADPH + Pyruvate  (cytosol)
   Genes: CLJU_c04160 or CLJU_c38460

317. IMP dehydrogenase (IMPD), EC 1.1.1.205
   H2O + IMP + NAD+ -> H+ + NADH + Xanthosine 5'-phosphate  (cytosol)
   Genes: CLJU_c37180

318. GMP synthase (GMPS2), EC 6.3.5.2
   ATP + L-Glutamine + H2O + Xanthosine 5'-phosphate -> AMP + L-Glutamate + GMP + 2 H+ + Diphosphate  (cytosol)
   Genes: CLJU_c37170

319. phosphoribosylpyrophosphate synthetase (PRPPS), EC 2.7.6.1
   ATP + alpha-D-Ribose 5-phosphate <-> AMP + H+ + 5-Phospho-alpha-D-ribose 1-diphosphate  (cytosol)
   Genes: CLJU_c41770

320. uracil phosphoribosyltransferase (UPPRT), EC 2.4.2.9
   5-Phospho-alpha-D-ribose 1-diphosphate + Uracil -> Diphosphate + UMP  (cytosol)
   Genes: CLJU_c02320 or CLJU_c10740

321. xanthine phosphoribosyltransferase (XPPT), EC 2.4.2.22, 2.4.2.8
   5-Phospho-alpha-D-ribose 1-diphosphate + Xanthine -> Diphosphate + Xanthosine 5'-phosphate  (cytosol)
   Genes: CLJU_c15120

322. Undecaprenyl diphosphate synthase (UDCPDPS), EC 2.5.1, 2.5.1.31, 2.5.1.
   Farnesyl diphosphate + 8 Isopentenyl diphosphate -> 8 Diphosphate + Undecaprenyl diphosphate  (cytosol)
   Genes: CLJU_c13060 or CLJU_c35470

323. undecaprenyl-diphosphatase (UDCPDP)
   H2O + Undecaprenyl diphosphate -> H+ + Phosphate + Undecaprenyl phosphate  (cytosol)
   Genes: CLJU_c15920 or CLJU_c06220

324. 1-hydroxy-2-methyl-2-(E)-butenyl 4-diphosphate reductase (ipdp) (IPDPS), EC 1.17.1.2
   1-hydroxy-2-methyl-2-(E)-butenyl 4-diphosphate + H+ + NADH -> H2O + Isopentenyl diphosphate + NAD+  (cytosol)
   Genes: CLJU_c21320

325. purine-nucleoside phosphorylase (Deoxyguanosine) (PUNP4), EC 2.4.2.1, 2.4.2.4
   Deoxyguanosine + Phosphate <-> 2-Deoxy-D-ribose 1-phosphate + Guanine  (cytosol)
   Genes: CLJU_c20750

326. purine-nucleoside phosphorylase (Deoxyinosine) (PUNP6), EC 2.4.2.1, 2.4.2.4
   Deoxyinosine + Phosphate <-> 2-Deoxy-D-ribose 1-phosphate + Hypoxanthine  (cytosol)
   Genes: CLJU_c20750

327. purine-nucleoside phosphorylase (Inosine) (PUNP5), EC 2.4.2.1, 2.4.2.15
   Inosine + Phosphate <-> Hypoxanthine + alpha-D-Ribose 1-phosphate  (cytosol)
   Genes: CLJU_c20750

328. purine-nucleoside phosphorylase (Guanosine) (PUNP3), EC 2.4.2.1, 2.4.2.15
   Guanosine + Phosphate <-> Guanine + alpha-D-Ribose 1-phosphate  (cytosol)
   Genes: CLJU_c20750

329. guanine deaminase (GUAD), EC 3.5.4.3
   Guanine + H2O + H+ -> Ammonium + Xanthine  (cytosol)
   Genes: CLJU_c23960

330. xanthine dehydrogenase (XAND), EC 1.17.1.4
   H2O + NAD+ + Xanthine -> H+ + NADH + Urate  (cytosol)
   Genes: (CLJU_c23590 and CLJU_c23600 and CLJU_c23610) or (CLJU_c23890 and CLJU_c23900 and CLJU_c23910) or (CLJU_c29920 and CLJU_c29930 and CLJU_c29940)

331. pyrimidine-nucleoside phosphorylase (cytosine) (PYNP1), EC 2.4.2.2
   Cytosine + alpha-D-Ribose 1-phosphate -> Cytidine + Phosphate  (cytosol)
   Genes: CLJU_c18160

332. cytidine deaminase (CYTD), EC 3.5.4.5
   Cytidine + H2O + H+ -> Ammonium + Uridine  (cytosol)
   Genes: CLJU_c18120

333. uridine kinase (ATP:Uridine) (URIK1), EC 2.7.1.213, 2.7.1.48
   ATP + Uridine -> ADP + H+ + UMP  (cytosol)
   Genes: CLJU_c02840

334. uridine kinase (GTP:Uridine) (URIK2), EC 2.7.1.48
   GTP + Uridine -> GDP + H+ + UMP  (cytosol)
   Genes: CLJU_c02840

335. uridine kinase (ITP:Uridine) (URIK3), EC 2.7.1.48
   ITP + Uridine -> H+ + IDP + UMP  (cytosol)
   Genes: CLJU_c02840

336. cytidine kinase (GTP) (CYTDK2), EC 2.7.1.213, 2.7.1.48
   Cytidine + GTP -> CMP + GDP + H+  (cytosol)
   Genes: CLJU_c02840

337. dihydrouracil dehydrogenase (NADP) (DURAD), EC 1.3.1.2
   5,6-dihydrouracil + NADP+ <-> H+ + NADPH + Uracil  (cytosol)
   Genes: CLJU_c35870

338. precorrin-6Y C5,15-methyltransferase (decarboxylating) (CPC6MT), EC 2.1.1.132
   2 S-Adenosyl-L-methionine + cobalt-dihydro-precorrin 6 -> 2 S-Adenosyl-L-homocysteine + CO2 + cobalt-precorrin 8 + H+  (cytosol)
   Genes: CLJU_c31910 and CLJU_c31900

339. precorrin-8X methylmutase (CPC8MM), EC 5.4.99.60
   cobalt-precorrin 8 <-> Cobyrinate  (cytosol)
   Genes: CLJU_c31930

340. Cob(II)yrinate a,c-diamide synthase (glutamine-hydrolysing) (CYRDAS)
   2 ATP + Cobyrinate + 2 L-Glutamine + H2O -> 2 ADP + Cob(II)yrinate a,c diamide + 2 L-Glutamate + H+ + Diphosphate  (cytosol)
   Genes: CLJU_c31950

341. cob(II)yrinic acid a,c-diamide reductase (CYRDAR)
   2 Cob(II)yrinate a,c diamide + NADH -> 2 Cob(I)yrinate a,c diamide + H+ + NAD+  (cytosol)

342. cob(I)yrinic acid a,c-diamide adenosyltransferase (CYRDAAT), EC 2.5.1.17
   ATP + Cob(I)yrinate a,c diamide + H+ -> Adenosyl cobyrinate diamide + Inorganic triphosphate  (cytosol)
   Genes: CLJU_c31820

343. adenosylcobyric acid synthase (glutamine-hydrolysing) (ADCYRS), EC 6.3.5.10
   Adenosyl cobyrinate diamide + 4 ATP + 4 L-Glutamine + 4 H2O -> adenosyl-cobyric acid + 4 ADP + 4 L-Glutamate + 4 H+ + 4 Phosphate  (cytosol)
   Genes: CLJU_c32020

344. adenosylcobinamide-phosphate synthase (ADCPS1), EC 6.3.1.10
   adenosyl-cobyric acid + 1-Aminopropan-2-ol + ATP -> Adenosyl cobinamide + ADP + H+ + Phosphate  (cytosol)
   Genes: CLJU_c32010

345. adenosylcobinamide-phosphate synthase (ADCPS2), EC 6.3.1.10
   adenosyl-cobyric acid + D-1-Aminopropan-2-ol O-phosphate + ATP -> Adenosyl cobinamide phosphate + ADP + H+ + Phosphate  (cytosol)
   Genes: CLJU_c32010

346. precorrin-4 C11-methyltransferase (PC11M), EC 2.1.1.133
   S-Adenosyl-L-methionine + Precorrin 4 -> S-Adenosyl-L-homocysteine + H+ + Precorrin 5  (cytosol)
   Genes: CLJU_c31880

347. precorrin-3B C17-methyltransferase (PC17M), EC 2.1.1.131
   S-Adenosyl-L-methionine + Precorrin 3B -> S-Adenosyl-L-homocysteine + 3 H+ + Precorrin 4  (cytosol)
   Genes: CLJU_c31860

348. precorrin-6Y C5,15-methyltransferase (decarboxylating) (PC6YM), EC 2.1.1.132
   2 S-Adenosyl-L-methionine + Precorrin 6B -> 2 S-Adenosyl-L-homocysteine + CO2 + 2 H+ + Precorrin 8  (cytosol)
   Genes: CLJU_c31910 and CLJU_c31900

349. precorrin-8X methylmutase (PC8XM), EC 5.4.99.61
   H+ + Precorrin 8 -> Hydrogenobyrinate  (cytosol)
   Genes: CLJU_c31930

350. Methionyl-tRNA synthetase (METTRS), EC 6.1.1.10
   ATP + L-Methionine + tRNA(Met) -> AMP + L-Methionyl-tRNA (Met) + Diphosphate  (cytosol)
   Genes: CLJU_c01730

351. Official Name Ferredoxin hydrogenase (HYDFDi)
   ferredoxin (reduced form 4:2) + 2 H+ -> ferredoxin (oxidized form 4:2) + H2  (cytosol)
   Genes: CLJU_c37220 or (CLJU_c17280 and CLJU_c17270) or CLJU_c20290 Closed in the default model.

352. HYDN2r
   H2 + NADP+ -> H+ + NADPH  (cytosol) Closed in the default model.

353. HYDNr
   H2 + NAD+ -> H+ + NADH  (cytosol) Closed in the default model.

354. nitrogenase (NIT1b)
   16 ATP + 4 ferredoxin (reduced form 4:2) + 16 H2O + nitrogen -> 16 ADP + 4 ferredoxin (oxidized form 4:2) + H2 + 6 H+ + 2 Ammonium + 16 Phosphate  (cytosol)
   Genes: (CLJU_c23520 or CLJU_c04930) and (CLJU_c04900 or CLJU_c23530) and (CLJU_c04940 or CLJU_c23510)

355. nitrate reductase (ferredoxin) (NTRARf)
   ferredoxin (reduced form 4:2) + 2 H+ + Nitrate -> ferredoxin (oxidized form 4:2) + H2O + Nitrite  (cytosol)
   Genes: CLJU_c23730 and CLJU_c23720 and CLJU_c23710

356. nitrite Reductase (hydroxylamine forming) (NTRIR5)
   2 ferredoxin (reduced form 4:2) + 5 H+ + Nitrite -> 2 ferredoxin (oxidized form 4:2) + H2O + Hydroxylamine  (cytosol)
   Genes: CLJU_c23750 and CLJU_c23760 and CLJU_c23770

357. Hydroxylamine reductase (HAMR), EC 1.7.1.10, 1.7.99.1
   2 H+ + Hydroxylamine + NADH -> H2O + NAD+ + Ammonium  (cytosol)
   Genes: CLJU_c27260 or CLJU_c07730

358. Sulfite reductase (ferredoxin dependent) (SULR3)
   3 ferredoxin (reduced form 4:2) + 8 H+ + Sulfite -> 3 ferredoxin (oxidized form 4:2) + 3 H2O + Hydrogen sulfide  (cytosol)
   Genes: CLJU_c25470 and CLJU_c25480

359. Phosphate acetyltransferase (PTA2), EC 2.3.1.222, 2.3.1.8
   Phosphate + Propanoyl-CoA -> CoA + Propanoyl phosphate  (cytosol)
   Genes: CLJU_c12770

360. Propionate kinase (PPAKr), EC 2.7.2.15
   ADP + Propanoyl phosphate <-> ATP + Propionate (n-C3:0)  (cytosol)
   Genes: CLJU_c12780

361. cystathionine b-lyase (CYSTL), EC 4.4.1.8
   L-Cystathionine + H2O -> L-Homocysteine + Ammonium + Pyruvate  (cytosol)
   Genes: CLJU_c27610

362. thymidylate synthase (TMDS), EC 2.1.1.45
   dUMP + 5,10-Methylenetetrahydrofolate -> 7,8-Dihydrofolate + dTMP  (cytosol)

363. dTMP kinase (DTMPK), EC 2.7.4.12, 2.7.4.13, 2.7.4.9
   ATP + dTMP <-> ADP + dTDP  (cytosol)
   Genes: CLJU_c01390

364. nucleoside-diphosphate kinase (ATP:dTDP) (NDPK4), EC 2.7.4.6
   ATP + dTDP <-> ADP + dTTP  (cytosol)

365. glucose-1-phosphate thymidylyltransferase (G1PTT), EC 2.7.7.24
   dTTP + D-Glucose 1-phosphate + H+ -> dTDPglucose + Diphosphate  (cytosol)
   Genes: CLJU_c05330 or CLJU_c05560

366. dTDPglucose 4,6-dehydratase (TDPGDH), EC 4.2.1.46
   dTDPglucose -> dTDP-4-dehydro-6-deoxy-D-glucose + H2O  (cytosol)
   Genes: CLJU_c05550 or CLJU_c05320

367. dTDP-4-dehydrorhamnose 3,5-epimerase (TDPDRE), EC 5.1.3.13
   dTDP-4-dehydro-6-deoxy-D-glucose -> dTDP-4-dehydro-6-deoxy-L-mannose  (cytosol)
   Genes: CLJU_c05350 or CLJU_c05580

368. dTDP-4-dehydrorhamnose reductase (TDPDRR), EC 1.1.1.133
   dTDP-4-dehydro-6-deoxy-L-mannose + H+ + NADPH -> dTDP-L-rhamnose + NADP+  (cytosol)
   Genes: CLJU_c05340 or CLJU_c05570

369. Nucleoside triphosphate pyrophosphorylase (dttp) (NTPP7), EC 3.6.1.19, 3.6.1.9
   dTTP + H2O -> dTMP + H+ + Diphosphate  (cytosol)
   Genes: CLJU_c41680

370. phosphoserine phosphatase (L-serine) (PSP_L), EC 3.1.3.3
   H2O + O-Phospho-L-serine -> Phosphate + L-Serine  (cytosol)
   Genes: CLJU_c09360 or CLJU_c21640

371. Phosphatidylserine syntase (n-C12:0) (PSSA120), EC 2.7.8.8
   CDP-1,2-didodecanoylglycerol + L-Serine -> CMP + H+ + phosphatidylserine (didodecanoyl, n-C12:0)  (cytosol)
   Genes: CLJU_c02910

372. Phosphatidylserine decarboxylase (n-C12:0) (PSD120), EC 4.1.1.65
   H+ + phosphatidylserine (didodecanoyl, n-C12:0) -> CO2 + phosphatidylethanolamine (didodecanoyl, n-C12:0)  (cytosol)
   Genes: CLJU_c00710

373. Phosphatidylserine syntase (n-C14:0) (PSSA140)
   CDP-1,2-ditetradecanoylglycerol + L-Serine -> CMP + H+ + phosphatidylserine (ditetradecanoyl, n-C14:0)  (cytosol)
   Genes: CLJU_c02910

374. Phosphatidylserine decarboxylase (n-C14:0) (PSD140)
   H+ + phosphatidylserine (ditetradecanoyl, n-C14:0) -> CO2 + phosphatidylethanolamine (ditetradecanoyl, n-C14:0)  (cytosol)
   Genes: CLJU_c00710

375. Phosphatidylserine syntase (n-C16:0) (PSSA160), EC 2.7.8.8
   CDP-1,2-dihexadecanoylglycerol + L-Serine -> CMP + H+ + phosphatidylserine (dihexadecanoyl, n-C16:0)  (cytosol)
   Genes: CLJU_c02910

376. Phosphatidylserine decarboxylase (n-C16:0) (PSD160), EC 4.1.1.65
   H+ + phosphatidylserine (dihexadecanoyl, n-C16:0) -> CO2 + phosphatidylethanolamine (dihexadecanoyl, n-C16:0)  (cytosol)
   Genes: CLJU_c00710

377. Phosphatidylserine syntase (n-C16:1) (PSSA161), EC 2.7.8.8
   CDP-1,2-dihexadec-9-enoylglycerol + L-Serine -> CMP + H+ + phosphatidylserine (dihexadec-9-enoyl, n-C16:1)  (cytosol)
   Genes: CLJU_c02910

378. Phosphatidylserine decarboxylase (n-C16:1) (PSD161), EC 4.1.1.65
   H+ + phosphatidylserine (dihexadec-9-enoyl, n-C16:1) -> CO2 + phosphatidylethanolamine (dihexadec-9enoyl, n-C16:1)  (cytosol)
   Genes: CLJU_c00710

379. Phosphatidylserine syntase (n-C18:0) (PSSA180), EC 2.7.8.8
   CDP-1,2-dioctadecanoylglycerol + L-Serine -> CMP + H+ + phosphatidylserine (dioctadecanoyl, n-C18:0)  (cytosol)
   Genes: CLJU_c02910

380. Phosphatidylserine decarboxylase (n-C18:0) (PSD180), EC 4.1.1.65
   H+ + phosphatidylserine (dioctadecanoyl, n-C18:0) -> CO2 + phosphatidylethanolamine (dioctadecanoyl, n-C18:0)  (cytosol)
   Genes: CLJU_c00710

381. Phosphatidylserine syntase (n-C18:1) (PSSA181), EC 2.7.8.8
   CDP-1,2-dioctadec-11-enoylglycerol + L-Serine -> CMP + H+ + phosphatidylserine (dioctadec-11-enoyl, n-C18:1)  (cytosol)
   Genes: CLJU_c02910

382. Phosphatidylserine decarboxylase (n-C18:1) (PSD181), EC 4.1.1.65
   H+ + phosphatidylserine (dioctadec-11-enoyl, n-C18:1) -> CO2 + phosphatidylethanolamine (dioctadec-11-enoyl, n-C18:1)  (cytosol)
   Genes: CLJU_c00710

383. L-serine deaminase (SERD_L), EC 4.3.1.15, 4.3.1.17, 4.3.1.19
   L-Serine -> Ammonium + Pyruvate  (cytosol)
   Genes: CLJU_c15090 or (CLJU_c33250 and CLJU_c33260)

384. Seryl-tRNA synthetase (SERTRS), EC 6.1.1.11
   ATP + L-Serine + tRNA(Ser) -> AMP + Diphosphate + L-Seryl-tRNA(Ser)  (cytosol)
   Genes: CLJU_c00170

385. threonine phosphotransferase (STPT2)
   O-Phospho-L-serine + L-Threonine -> L-Serine + L-Threonine O-3-phosphate  (cytosol) Closed in the default model.

386. threonine-phosphate decarboxylase (THRPD)
   H+ + L-Threonine O-3-phosphate -> D-1-Aminopropan-2-ol O-phosphate + CO2  (cytosol)
   Genes: CLJU_c32000

387. histidinol-phosphatase (HISTP), EC 3.1.3.15
   H2O + L-Histidinol phosphate -> L-Histidinol + Phosphate  (cytosol)
   Genes: CLJU_c11810

388. histidinol dehydrogenase (HISTD), EC 1.1.1.23
   H2O + L-Histidinol + 2 NAD+ -> 3 H+ + L-Histidine + 2 NADH  (cytosol)
   Genes: CLJU_c11680

389. histidase (HISD)
   L-Histidine -> Ammonium + Urocanate  (cytosol)
   Genes: CLJU_c21460 or CLJU_c32840

390. urocanase (URCN), EC 4.2.1.49
   H2O + Urocanate -> 4-Imidazolone-5-propanoate  (cytosol)
   Genes: CLJU_c21480

391. imidazolonepropionase (IZPN), EC 3.5.2, 3.5.2.7
   4-Imidazolone-5-propanoate + H2O -> N-Formimidoyl-L-glutamate + H+  (cytosol)
   Genes: CLJU_c21470

392. formimidoylglutamase (FGLU), EC 3.5.3.8
   N-Formimidoyl-L-glutamate + H2O + H+ -> Formamide + L-Glutamate  (cytosol)
   Genes: CLJU_c21420

393. aconitase (half-reaction A, Citrate hydro-lyase) (ACONTa), EC 4.2.1.3
   Citrate <-> cis-Aconitate + H2O  (cytosol)
   Genes: CLJU_c06620 or CLJU_c30460

394. Citrate lyase (CITL), EC 4.1.3.6
   Citrate -> Acetate + Oxaloacetate  (cytosol)
   Genes: (CLJU_c25340 or CLJU_c40580 or CLJU_c30490) and (CLJU_c30480 or CLJU_c25330 or CLJU_c40570) and (CLJU_c25320 or CLJU_c40560 or CLJU_c30470)

395. precorrin-6A reductase (CPC6R), EC 1.3.1.54
   cobalt-precorrin 6 + H+ + NADPH -> cobalt-dihydro-precorrin 6 + NADP+  (cytosol)
   Genes: CLJU_c31840

396. sirohydrochlorin dehydrogenase (NAD) (SHCHD2), EC 1.3.1.76
   dihydrosirohydrochlorin + NAD+ -> H+ + NADH + sirohydrochlorin  (cytosol)
   Genes: CLJU_c31990

397. sirohydrochlorin ferrochelatase (SHCHF), EC 4.99.1.4
   Fe2+ + sirohydrochlorin -> 3 H+ + Siroheme  (cytosol)
   Genes: CLJU_c31990

398. asparagine synthase (glutamine-hydrolysing) (ASNS1), EC 6.3.5.4
   L-Aspartate + ATP + L-Glutamine + H2O -> AMP + L-Asparagine + L-Glutamate + H+ + Diphosphate  (cytosol)
   Genes: CLJU_c17710 or CLJU_c26720

399. carbamoyl-phosphate synthase (glutamine-hydrolysing) (CBPS), EC 6.3.5.5
   2 ATP + L-Glutamine + H2O + Bicarbonate -> 2 ADP + Carbamoyl phosphate + L-Glutamate + 2 H+ + Phosphate  (cytosol)
   Genes: (CLJU_c25210 and CLJU_c25220) or (CLJU_c04400 and CLJU_c04410)

400. aspartate carbamoyltransferase (ASPCT), EC 2.1.3.2
   L-Aspartate + Carbamoyl phosphate -> N-Carbamoyl-L-aspartate + H+ + Phosphate  (cytosol)
   Genes: CLJU_c35730 and CLJU_c35720

401. dihydroorotase (DHORTS), EC 3.5.2.3
   (S)-Dihydroorotate + H2O <-> N-Carbamoyl-L-aspartate + H+  (cytosol)
   Genes: CLJU_c37290

402. Carbamate kinase (CBMKr), EC 2.7.2.2
   ATP + CO2 + Ammonium <-> ADP + Carbamoyl phosphate + 2 H+  (cytosol)
   Genes: CLJU_c28000 or CLJU_c42550 or CLJU_c09300 or CLJU_c15300 or CLJU_c23570 or CLJU_c23800

403. CTP synthase (glutamine) (CTPS2), EC 6.3.4.2
   ATP + L-Glutamine + H2O + UTP -> ADP + CTP + L-Glutamate + 2 H+ + Phosphate  (cytosol)
   Genes: CLJU_c02200

404. CDP-diacylglycerol synthetase (n-C12:0) (DASYN120), EC 2.7.7.41
   CTP + H+ + 1,2-didodecanoyl-sn-glycerol 3-phosphate -> CDP-1,2-didodecanoylglycerol + Diphosphate  (cytosol)
   Genes: CLJU_c13170

405. Phosphatidylglycerol synthase (n-C12:0) (PGSA120), EC 2.7.8.5
   CDP-1,2-didodecanoylglycerol + Glycerol 3-phosphate -> CMP + H+ + Phosphatidylglycerophosphate (didodecanoyl, n-C12:0)  (cytosol)
   Genes: CLJU_c13270

406. phosphatidylglycerol phosphate phosphatase (n-C14:0) (PGPP120), EC 3.1.3.27
   H2O + Phosphatidylglycerophosphate (didodecanoyl, n-C12:0) -> Phosphatidylglycerol (didodecanoyl, n-C12:0) + Phosphate  (cytosol)

407. CDP-diacylglycerol synthetase (n-C14:0) (DASYN140), EC 2.7.7.41
   CTP + H+ + 1,2-ditetradecanoyl-sn-glycerol 3-phosphate -> CDP-1,2-ditetradecanoylglycerol + Diphosphate  (cytosol)
   Genes: CLJU_c13170

408. Phosphatidylglycerol synthase (n-C14:0) (PGSA140)
   CDP-1,2-ditetradecanoylglycerol + Glycerol 3-phosphate -> CMP + H+ + Phosphatidylglycerophosphate (ditetradecanoyl, n-C14:0)  (cytosol)
   Genes: CLJU_c13270

409. phosphatidylglycerol phosphate phosphatase (n-C14:0) (PGPP140)
   H2O + Phosphatidylglycerophosphate (ditetradecanoyl, n-C14:0) -> Phosphatidylglycerol (ditetradecanoyl, n-C14:0) + Phosphate  (cytosol)

410. CDP-diacylglycerol synthetase (n-C16:0) (DASYN160), EC 2.7.7.41
   CTP + H+ + 1,2-dihexadecanoyl-sn-glycerol 3-phosphate -> CDP-1,2-dihexadecanoylglycerol + Diphosphate  (cytosol)
   Genes: CLJU_c13170

411. Phosphatidylglycerol synthase (n-C16:0) (PGSA160), EC 2.7.8.5
   CDP-1,2-dihexadecanoylglycerol + Glycerol 3-phosphate -> CMP + H+ + Phosphatidylglycerophosphate (dihexadecanoyl, n-C16:0)  (cytosol)
   Genes: CLJU_c13270

412. phosphatidylglycerol phosphate phosphatase (n-C16:0) (PGPP160), EC 3.1.3.27
   H2O + Phosphatidylglycerophosphate (dihexadecanoyl, n-C16:0) -> Phosphatidylglycerol (dihexadecanoyl, n-C16:0) + Phosphate  (cytosol)

413. CDP-diacylglycerol synthetase (n-C16:1) (DASYN161), EC 2.7.7.41
   CTP + H+ + 1,2-dihexadec-9-enoyl-sn-glycerol 3-phosphate -> CDP-1,2-dihexadec-9-enoylglycerol + Diphosphate  (cytosol)
   Genes: CLJU_c13170

414. Phosphatidylglycerol synthase (n-C16:1) (PGSA161), EC 2.7.8.5
   CDP-1,2-dihexadec-9-enoylglycerol + Glycerol 3-phosphate -> CMP + H+ + Phosphatidylglycerophosphate (dihexadec-9-enoyl, n-C16:1)  (cytosol)
   Genes: CLJU_c13270

415. phosphatidylglycerol phosphate phosphatase (n-C16:1) (PGPP161), EC 3.1.3.27
   H2O + Phosphatidylglycerophosphate (dihexadec-9-enoyl, n-C16:1) -> Phosphatidylglycerol (dihexadec-9-enoyl, n-C16:1) + Phosphate  (cytosol)

416. CDP-diacylglycerol synthetase (n-C18:1) (DASYN181), EC 2.7.7.41
   CTP + H+ + 1,2-dioctadec-11-enoyl-sn-glycerol 3-phosphate -> CDP-1,2-dioctadec-11-enoylglycerol + Diphosphate  (cytosol)
   Genes: CLJU_c13170

417. Phosphatidylglycerol synthase (n-C18:1) (PGSA181), EC 2.7.8.5
   CDP-1,2-dioctadec-11-enoylglycerol + Glycerol 3-phosphate -> CMP + H+ + Phosphatidylglycerophosphate (dioctadec-11-enoyl, n-C18:1)  (cytosol)
   Genes: CLJU_c13270

418. phosphatidylglycerol phosphate phosphatase (n-C18:1) (PGPP181), EC 3.1.3.27
   H2O + Phosphatidylglycerophosphate (dioctadec-11-enoyl, n-C18:1) -> Phosphatidylglycerol (dioctadec-11-enoyl, n-C18:1) + Phosphate  (cytosol)

419. glycerol-3-phosphate cytidylyltransferase (G3PCT), EC 2.7.7.39
   CTP + Glycerol 3-phosphate + H+ -> CDPglycerol + Diphosphate  (cytosol)

420. nucleoside-diphosphate kinase (ATP:CDP) (NDPK3), EC 2.7.4.6
   ATP + CDP <-> ADP + CTP  (cytosol)

421. Nucleoside triphosphate pyrophosphorylase (ctp) (NTPP4), EC 3.6.1.65, 3.6.1.8, 3.6.1.9
   CTP + H2O -> CMP + H+ + Diphosphate  (cytosol)
   Genes: CLJU_c41680

422. ribonucleoside-triphosphate reductase (CTP) (RNTR3), EC 1.17.4.2
   CTP + Reduced thioredoxin -> dCTP + H2O + Oxidized thioredoxin  (cytosol)
   Genes: CLJU_c01840

423. nucleoside-diphosphate kinase (ATP:dCDP) (NDPK7), EC 2.7.4.6
   ATP + dCDP <-> ADP + dCTP  (cytosol)

424. Nucleoside triphosphate pyrophosphorylase (dctp) (NTPP3), EC 3.6.1.12, 3.6.1.65, 3.6.1.9
   dCTP + H2O -> dCMP + H+ + Diphosphate  (cytosol)
   Genes: CLJU_c41680

425. cytidylate kinase (dCMP) (CYTK2), EC 2.7.4.13, 2.7.4.14, 2.7.4.25
   ATP + dCMP <-> ADP + dCDP  (cytosol)
   Genes: CLJU_c21330

426. dCMP deaminase (DCMPDAi)
   dCMP + H2O + H+ -> dUMP + Ammonium  (cytosol)
   Genes: CLJU_c02330

427. uridylate kinase (dUMP) (URIDK2r), EC 2.7.4.13, 2.7.4.4, 2.7.4.9
   ATP + dUMP <-> ADP + dUDP  (cytosol)
   Genes: CLJU_c13040

428. nucleoside-diphosphate kinase (ATP:dUDP) (NDPK6), EC 2.7.4.6
   ATP + dUDP <-> ADP + dUTP  (cytosol)

429. dUTP diphosphatase (DUTPDP), EC 3.6.1.-, 3.6.1.23, 3.6.1.9
   dUTP + H2O -> dUMP + H+ + Diphosphate  (cytosol)
   Genes: CLJU_c10140

430. adenosine 5'-phosphosulfate reductase; (APSPr)
   Adenosine 5'-phosphosulfate + Reduced thioredoxin <-> AMP + 2 H+ + Sulfite + Oxidized thioredoxin  (cytosol)

431. thioredoxin reductase (NADPH) (TRDR), EC 1.6.4.5, 1.8.1.9
   H+ + NADPH + Oxidized thioredoxin -> NADP+ + Reduced thioredoxin  (cytosol)
   Genes: CLJU_c27810 or CLJU_c40490

432. ribonucleoside-diphosphate reductase (ADP) (RNDR1), EC 1.17.4.1
   ADP + Reduced thioredoxin -> dADP + H2O + Oxidized thioredoxin  (cytosol)
   Genes: CLJU_c06840

433. ribonucleoside-diphosphate reductase (GDP) (RNDR2), EC 1.17.4.1
   GDP + Reduced thioredoxin -> dGDP + H2O + Oxidized thioredoxin  (cytosol)
   Genes: CLJU_c06840

434. deoxyguanylate kinase (dGMP:ATP) (DGK1), EC 2.7.4.12, 2.7.4.13, 2.7.4.8
   ATP + dGMP <-> ADP + dGDP  (cytosol)
   Genes: CLJU_c12520

435. nucleoside-diphosphate kinase (ATP:dGDP) (NDPK5), EC 2.7.4.6
   ATP + dGDP <-> ADP + dGTP  (cytosol)

436. Nucleoside triphosphate pyrophosphorylase (dgtp) (NTPP1), EC 3.6.1.-, 3.6.1.19, 3.6.1.9
   dGTP + H2O -> dGMP + H+ + Diphosphate  (cytosol)
   Genes: CLJU_c41680

437. ribonucleoside-diphosphate reductase (CDP) (RNDR3), EC 1.17.4.1
   CDP + Reduced thioredoxin -> dCDP + H2O + Oxidized thioredoxin  (cytosol)
   Genes: CLJU_c06840

438. ribonucleoside-diphosphate reductase (UDP) (RNDR4), EC 1.17.4.1
   Reduced thioredoxin + UDP -> dUDP + H2O + Oxidized thioredoxin  (cytosol)
   Genes: CLJU_c06840

439. ribonucleoside-triphosphate reductase (ATP) (RNTR1), EC 1.17.4.2
   ATP + Reduced thioredoxin -> dATP + H2O + Oxidized thioredoxin  (cytosol)
   Genes: CLJU_c01840

440. ribonucleoside-triphosphate reductase (GTP) (RNTR2), EC 1.17.4.2
   GTP + Reduced thioredoxin -> dGTP + H2O + Oxidized thioredoxin  (cytosol)
   Genes: CLJU_c01840

441. ribonucleoside-triphosphate reductase (UTP) (RNTR4), EC 1.17.4.2
   Reduced thioredoxin + UTP -> dUTP + H2O + Oxidized thioredoxin  (cytosol)
   Genes: CLJU_c01840

442. ribose-5-phosphate isomerase (RPI), EC 5.3.1.6
   alpha-D-Ribose 5-phosphate <-> D-Ribulose 5-phosphate  (cytosol)
   Genes: CLJU_c02310

443. 3,4-Dihydroxy-2-butanone-4-phosphate synthase (DB4PS), EC 4.1.99.12
   D-Ribulose 5-phosphate -> 3,4-dihydroxy-2-butanone 4-phosphate + Formate + H+  (cytosol)
   Genes: CLJU_c22070

444. riboflavin synthase (RBFSa), EC 2.5.1.78, 2.5.1.9
   4-(1-D-Ribitylamino)-5-aminouracil + 3,4-dihydroxy-2-butanone 4-phosphate -> 6,7-Dimethyl-8-(1-D-ribityl)lumazine + 2 H2O + Phosphate  (cytosol)
   Genes: CLJU_c22060

445. ribulose 5-phosphate 3-epimerase (RPE), EC 5.1.3.1
   D-Ribulose 5-phosphate <-> D-Xylulose 5-phosphate  (cytosol)
   Genes: CLJU_c12640

446. L-ribulose-phosphate 4-epimerase (RBP4E), EC 5.1.3.4
   L-Ribulose 5-phosphate <-> D-Xylulose 5-phosphate  (cytosol)
   Genes: CLJU_c01210

447. S-ribosylhomocysteine cleavage enzyme (RHCCE), EC 4.4.1.21
   S-Ribosyl-L-homocysteine -> 4,5-dihydroxy-2,3-pentanedione + L-Homocysteine  (cytosol)
   Genes: CLJU_c23480

448. 4,5-dihydroxy-2,3-pentanedione cyclization (spontaneous) (DHPTDCs2)
   4,5-dihydroxy-2,3-pentanedione -> (2R,4S)-2-methyl-2,4-dihydroxydihydrofuran-3-one  (cytosol)

449. (2R,4S)-2-methyl-2,3,3,4-tetrahydroxytetrahydrofuran synthesis (spontaneous) (MTHTHFSs)
   H2O + (2R,4S)-2-methyl-2,4-dihydroxydihydrofuran-3-one -> (2R,4S)-2-methyl-2,3,3,4-tetrahydroxytetrahydrofuran  (cytosol)

450. phosphoribosylaminoimidazole carboxylase (AIRCr), EC 4.1.1.21
   5-amino-1-(5-phospho-D-ribosyl)imidazole + CO2 <-> 5-amino-1-(5-phospho-D-ribosyl)imidazole-4-carboxylate + H+  (cytosol)
   Genes: CLJU_c08540

451. phosphoribosylaminoimidazolesuccinocarboxamide synthase (PRASCS)
   5-amino-1-(5-phospho-D-ribosyl)imidazole-4-carboxylate + L-Aspartate + ATP <-> (S)-2-[5-Amino-1-(5-phospho-D-ribosyl)imidazole-4-carboxamido]succinate + ADP + H+ + Phosphate  (cytosol)
   Genes: CLJU_c08550

452. adenylosuccinate lyase (ADSL2)
   (S)-2-[5-Amino-1-(5-phospho-D-ribosyl)imidazole-4-carboxamido]succinate -> 5-Amino-1-(5-Phospho-D-ribosyl)imidazole-4-carboxamide + Fumarate  (cytosol)
   Genes: CLJU_c13370

453. succinate-semialdehyde dehydrogenase (NAD) (SSALx), EC 1.2.1.16, 1.2.1.24
   H2O + NAD+ + Succinic semialdehyde -> 2 H+ + NADH + Succinate  (cytosol)
   Genes: CLJU_c28090

454. Rhamnulose-1-phosphate aldolase (RMPA), EC 4.1.2.19
   L-Rhamnulose 1-phosphate <-> Dihydroxyacetone phosphate + L-Lactaldehyde  (cytosol)
   Genes: CLJU_c42590

455. lacaldehyde reductase (S-propane-1,2-diol forming) (LCARS), EC 1.1.1.77
   H+ + L-Lactaldehyde + NADH <-> (S)-Propane-1,2-diol + NAD+  (cytosol)
   Genes: CLJU_c35930

456. glycerol-3-phosphate acyltransferase (C18:0) (G3PAT180), EC 2.3.1.15
   Glycerol 3-phosphate + Octadecanoyl-ACP (n-C18:0ACP) -> 1-octadecanoyl-sn-glycerol 3-phosphate + acyl carrier protein  (cytosol)
   Genes: CLJU_c12810

457. 1-hexadecanoyl-sn-glycerol 3-phosphate O-acyltransferase (n-C16:0) (AGPAT160), EC 2.3.1.51
   1-hexadecanoyl-sn-glycerol 3-phosphate + Palmitoyl-ACP (n-C16:0ACP) -> acyl carrier protein + 1,2-dihexadecanoyl-sn-glycerol 3-phosphate  (cytosol)
   Genes: CLJU_c39280 or CLJU_c06600

458. glycerol-3-phosphate acyltransferase (C16:0) (G3PAT160), EC 2.3.1.15
   Glycerol 3-phosphate + Palmitoyl-ACP (n-C16:0ACP) -> 1-hexadecanoyl-sn-glycerol 3-phosphate + acyl carrier protein  (cytosol)
   Genes: CLJU_c12810

459. 1-tetradecanoyl-sn-glycerol 3-phosphate O-acyltransferase (n-C14:0) (AGPAT140), EC 2.3.1.51
   1-tetradecanoyl-sn-glycerol 3-phosphate + Myristoyl-ACP (n-C14:0ACP) -> acyl carrier protein + 1,2-ditetradecanoyl-sn-glycerol 3-phosphate  (cytosol)
   Genes: CLJU_c39280 or CLJU_c06600

460. glycerol-3-phosphate acyltransferase (C14:0) (G3PAT140), EC 2.3.1.15
   Glycerol 3-phosphate + Myristoyl-ACP (n-C14:0ACP) -> 1-tetradecanoyl-sn-glycerol 3-phosphate + acyl carrier protein  (cytosol)
   Genes: CLJU_c12810

461. 1-tetradecanoyl-sn-glycerol 3-phosphate O-acyltransferase (n-C12:0) (AGPAT120), EC 2.3.1.51
   1-dodecanoyl-sn-glycerol 3-phosphate + Dodecanoyl-ACP (n-C12:0ACP) -> acyl carrier protein + 1,2-didodecanoyl-sn-glycerol 3-phosphate  (cytosol)
   Genes: CLJU_c39280 or CLJU_c06600

462. glycerol-3-phosphate acyltransferase (C12:0) (G3PAT120), EC 2.3.1.15
   Dodecanoyl-ACP (n-C12:0ACP) + Glycerol 3-phosphate -> 1-dodecanoyl-sn-glycerol 3-phosphate + acyl carrier protein  (cytosol)
   Genes: CLJU_c12810

463. trans-2-decenoyl-ACP isomerase (T2DECAI)
   trans-Dec-2-enoyl-[acyl-carrier protein] <-> cis-dec-3-enoyl-[acyl-carrier protein] (n-C10:1)  (cytosol)

464. 3-oxoacyl-[acyl-carrier-protein] synthase (n-C12:1) (3OAS121), EC 2.3.1.41
   cis-dec-3-enoyl-[acyl-carrier protein] (n-C10:1) + H+ + Malonyl-[acyl-carrier protein] -> 3-oxo-cis-dodec-5-enoyl-[acyl-carrier protein] + acyl carrier protein + CO2  (cytosol)
   Genes: CLJU_c42150